Data on one enzyme class from the literature (BRENDA) (part 3 of 3)

Purification:
- by centrifugation, dialysis and gel filtration; Homo sapiens [Lu 2010]
- GST affinity chromatography, GST-tag cleaved from GST-fusion protein; Homo sapiens [Hirano 2009]
- recombinant PPT2 from overexpressing insect cells, recombinant PPT2 mutant from COS cells; Homo sapiens [Calero 2003]

Application:
- medicine (enzyme may be useful as an adjunct to central nervous system-directed therapies and may be used as a starting point for modifications designed to improve brain delivery); Homo sapiens [Lu 2010]
- medicine (homozygous palmitoyl-protein thioesterase PPT1 knockout mice reproduce the known features of infantile neuronal ceroid lipofuscinosis, developing signs of motor dysfunction at 5 months of age and death by around 8 months. PPT1 knockout mice treated with purified recombinant PPT1 corresponding to 12 mg/kg or 180 U/kg for a 25 g mouse administered intravenously weekly either from birth or beginning at 8 weeks of age surprisingly well tolerate the treatment and neither anaphylaxis nor antibody formation is observed. In mice treated from birth, survival increases from 236 to 271 days and the onset of motor deterioration is similarly delayed. In mice treated beginning at 8 weeks, no increases in survival or motor performance are seen. Outside the central nervous system, substantial clearance of autofluorescent storage material in many tissues is observed. Macrophages in spleen, liver and intestine are especially markedly improved, as are acinar cells of the pancreas and tubular cells of the kidney); Mus musculus [Hu 2012]
- medicine (if patients are diagnosed with any type of mental and/or physical retardation accompanied by strong and severe visual impairment, then the case physician may consider the possibility of infantile neuronal ceroid lipofuscinosis and conduct an examination of PPT activity level); Homo sapiens [Takano 2008]
- medicine (in vitro enzyme assay that can be readily used for the clinical diagnosis of both infantile neuronal ceroid lipofuscinosis patients and carrier); Homo sapiens [Cho 1998]
- medicine (palmitoyl protein thioesterase 1, expressed in the human saliva is a reliable and non-invasive source for the diagnosis of infantile neuronal ceroid lipofuscinosis); Homo sapiens [Kohan 2005]
- nutrition (the litter sizes for females mated to obese males are significantly lower as compared to females mated with normal-diet-fed controls. Their serum high-density lipoprotein, low-density lipoprotein, cholesterol, and estradiol levels increase in obese males, but testosterone and follicle-stimulating hormone levels decrease. Testicular morphology disruptions include Sertoli-cell atrophy, disrupted tight junctions, and mitochondrial degeneration in spermatogenic cells. In rats fed a high-fat diet, palmitoyl-protein thioesterase PPT1 is upregulated. In a Sertoli-cell line cultured in a high-fat supplemented medium, PPT1 abundance Is accompanied by increases in the endocytic vesicle-associated protein, clathrin, and decreases in the tight junctional proteins, ZO-1 and occludin); Rattus norvegicus [Liu 2014]

Enzyme: EC 3.1.2.22: palmitoyl[protein] hydrolase.
Names used:
- acyl-protein thioesterase 1; Homo sapiens [Spinelli 2018]
- acyl-protein thioesterase 2; Homo sapiens [Spinelli 2018]
- acylprotein thioesterase 1; Homo sapiens [Hirano 2009]
- acylthioesterase; Homo sapiens [Spinelli 2018]
- alpha-PPT1; Homo sapiens [Shyng 2017]
- APT1; Homo sapiens [Spinelli 2018]
- APT2; Homo sapiens [Spinelli 2018]
- CLN1; Drosophila sp. (in: flies), Homo sapiens, Mus musculus [Buff 2007, Scifo 2015, Meyer 2017]
- lysophospholipase 1; Homo sapiens [Hirano 2009]
- palmitoyl protein thioesterase; Mus musculus, Homo sapiens [Lehtovirta 2001, Salonen 2000, Salonen 2001, Bellizzi 2000]
- palmitoyl protein thioesterase 1; Homo sapiens, Schizosaccharomyces pombe, Mus musculus, Canis lupus familiaris, Drosophila melanogaster [Lukacs 2003, Cho 2004, Ahtiainen 2003, Kohan 2005, Lyly 2007, Tardy 2009, Macauley 2009, Sanders 2010, Chu-LaGraff 2010, Scifo 2015, Meyer 2017]
- palmitoyl protein thioesterase-1; Homo sapiens, Mus musculus [Calero 2003, Kim 2008, Shyng 2017, Dearborn 2016]
- palmitoyl protein thioesterase-2; Homo sapiens [Calero 2003]
- palmitoyl-protein hydrolase; Homo sapiens [Lu 2002]
- Palmitoyl-protein thioesterase; Homo sapiens, Rattus norvegicus [Lu 2002, Das 2001, Suopanki 1999a, Suopanki 1999b, Takano 2008]
- palmitoyl-protein thioesterase 1; Rattus norvegicus, Drosophila melanogaster, Drosophila sp. (in: flies), Homo sapiens [Suopanki 2002, Bannan 2008, Saja 2010, Spinelli 2018, Segal-Salto 2016]
- palmitoyl-protein thioesterase-1; Mus musculus, Homo sapiens [Zhang 2005, Lu 2010]
- palmitoyl-thioesterase; Drosophila melanogaster [Bannan 2008]
- PPT; Homo sapiens, Mus musculus, Rattus norvegicus [Lu 2002, Lehtovirta 2001, Salonen 2000, Suopanki 1999a, Takano 2008]
- PPT1; Homo sapiens, Schizosaccharomyces pombe, Mus musculus, Rattus norvegicus, Caenorhabditis elegans, Drosophila melanogaster, Drosophila sp. (in: flies), Canis lupus familiaris [Lu 2002, Lukacs 2003, Cho 2004, Calero 2003, Ahtiainen 2003, Salonen 2001, Suopanki 2002, Kohan 2005, Zhang 2005, Porter 2005, Lyly 2007, Bannan 2008, Kim 2008, Tardy 2009, Macauley 2009, Lu 2010, Saja 2010, Sanders 2010, Spinelli 2018, Scifo 2015, Shyng 2017, Meyer 2017, Dearborn 2016, Segal-Salto 2016]
- PPT2; Homo sapiens [Calero 2003]

References:
[Cho 1998] Cho, S.; Dawson, G. Enzymatic and molecular biological analysis of palmitoyl protein thioesterase deficiency in infantile neuronal ceroid lipofuscinosis (1998), J. Neurochem., 71, 323-329.
[Lu 2002] Lu, J.Y.; Verkruyse, L.A.; Hofmann, S.L. The effects of lysosomotropic agents on normal and INCL cells provide further evidence for the lysosomal nature of palmitoyl-protein thioesterase function (2002), Biochim. Biophys. Acta, 1583, 35-44.
[Lukacs 2003] Lukacs, Z.; Santavuori, P.; Keil, A.; Steinfeld, R.; Kohlschutter, A. Rapid and simple assay for the determination of tripeptidyl peptidase and palmitoyl protein thioesterase activities in dried blood spots (2003), Clin. Chem., 49, 509-512.
[Cho 2004] Cho, S.K.; Hofmann, S.L. pdf1, a palmitoyl protein thioesterase 1 ortholog in Schizosaccharomyces pombe: a yeast model of infantile Batten disease (2004), Eukaryot. Cell, 3, 302-310.
[Das 2001] Das, A.K.; Lu, J.Y.; Hofmann, S.L. Biochemical analysis of mutations in palmitoyl-protein thioesterase causing infantile and late-onset forms of neuronal ceroid lipofuscinosis (2001), Hum. Mol. Genet., 10, 1431-1439.
[Lehtovirta 2001] Lehtovirta, M.; Kyttala, A.; Eskelinen, E.L.; Hess, M.; Heinonen, O.; Jalanko, A. Palmitoyl protein thioesterase (PPT) localizes into synaptosomes and synaptic vesicles in neurons: implications for infantile neuronal ceroid lipofuscinosis (INCL) (2001), Hum. Mol. Genet., 10, 69-75.
[Salonen 2000] Salonen, T.; Jarvela, I.; Peltonen, L.; Jalanko, A. Detection of eight novel palmitoyl protein thioesterase (PPT) mutations underlying infantile neuronal ceroid lipofuscinosis (INCL;CLN1) (2000), Hum. Mutat., 15, 273-279.
[Calero 2003] Calero, G.; Gupta, P.; Nonato, M.C.; Tandel, S.; Biehl, E.R.; Hofmann, S.L.; Clardy, J. The crystal structure of palmitoyl protein thioesterase-2 (PPT2) reveals the basis for divergent substrate specificities of the two lysosomal thioesterases, PPT1 and PPT2 (2003), J. Biol. Chem., 278, 37957-37964.
[Ahtiainen 2003] Ahtiainen, L.; Van Diggelen, O.P.; Jalanko, A.; Kopra, O. Palmitoyl protein thioesterase 1 is targeted to the axons in neurons (2003), J. Comp. Neurol., 455, 368-377.
[Salonen 2001] Salonen, T.; Heinonen-Kopra, O.; Vesa, J.; Jalanko, A. Neuronal trafficking of palmitoyl protein thioesterase provides an excellent model to study the effects of different mutations which cause infantile neuronal ceroid lipofuscinocis (2001), Mol. Cell. Neurosci., 18, 131-140.
[Suopanki 1999a] Suopanki, J.; Tyynela, J.; Baumann, M.; Haltia, M. The expression of palmitoyl-protein thioesterase is developmentally regulated in neural tissues but not in nonneural tissues (1999), Mol. Genet. Metab., 66, 290-293.
[Suopanki 2002] Suopanki, J.; Lintunen, M.; Lahtinen, H.; Haltia, M.; Panula, P.; Baumann, M.; Tyynela, J. Status epilepticus induces changes in the expression and localization of endogenous palmitoyl-protein thioesterase 1 (2002), Neurobiol. Dis., 10, 247-257.
[Suopanki 1999b] Suopanki, J.; Tyynela, J.; Baumann, M.; Haltia, M. Palmitoyl-protein thioesterase, an enzyme implicated in neurodegeneration, is localized in neurons and is developmentally regulated in rat brain (1999), Neurosci. Lett., 265, 53-56.
[Bellizzi 2000] Bellizzi, J.J., 3rd; Widom, J.; Kemp, C.; Lu, J.Y.; Das, A.K.; Hofmann, S.L.; Clardy, J. The crystal structure of palmitoyl protein thioesterase 1 and the molecular basis of infantile neuronal ceroid lipofuscinosis (2000), Proc. Natl. Acad. Sci. USA, 97, 4573-4578.
[Kohan 2005] Kohan, R.; Noher de Halac, I.; Anzolini, V.T.; Cismondi, A.; Oller Ramirez, A.M.; Capra, A.P.; Dodelson de Kremer, R. Palmitoyl protein thioesterase 1 (PPT1) and tripeptidyl peptidase-I (TPP-I) are expressed in the human saliva. A reliable and non-invasive source for the diagnosis of infantile (CLN1) and late infantile (CLN2) neuronal ceroid lipofuscinoses (2005), Clin. Biochem., 38, 492-494.
[Zhang 2005] Zhang, Z.; Lee, Y.C.; Kim, S.J.; Choi, M.S.; Tsai, P.C.; Xu, Y.; Xiao, Y.J.; Zhang, P.; Heffer, A.; Mukherjee, A.B. Palmitoyl-protein thioesterase-1 deficiency mediates the activation of the unfolded protein response and neuronal apoptosis in INCL (2005), Hum. Mol. Genet., 15, 337-346.
[Porter 2005] Porter, M.Y.; Turmaine, M.; Mole, S.E. Identification and characterization of Caenorhabditis elegans palmitoyl protein thioesterase 1 (2005), J. Neurosci. Res., 79, 836-848.
[Lyly 2007] Lyly, A.; von Schantz, C.; Salonen, T.; Kopra, O.; Saarela, J.; Jauhiainen, M.; Kyttaelae, A.; Jalanko, A. Glycosylation, transport, and complex formation of palmitoyl protein thioesterase 1 (PPT1) - distinct characteristics in neurons (2007), BMC Cell Biol., 8, 22.
[Buff 2007] Buff, H.; Smith, A.C.; Korey, C.A. Genetic modifiers of Drosophila palmitoyl-protein thioesterase 1-induced degeneration (2007), Genetics, 176, 209-220.
[Bannan 2008] Bannan, B.A.; Van Etten, J.; Kohler, J.A.; Tsoi, Y.; Hansen, N.M.; Sigmon, S.; Fowler, E.; Buff, H.; Williams, T.S.; Ault, J.G.; Glaser, R.L.; Korey, C.A. The Drosophila protein palmitoylome: Characterizing palmitoyl-thioesterases and DHHC palmitoyl-transferases (2008), Fly, 2, 198-214.
[Kim 2008] Kim, S.J.; Zhang, Z.; Sarkar, C.; Tsai, P.C.; Lee, Y.C.; Dye, L.; Mukherjee, A.B. Palmitoyl protein thioesterase-1 deficiency impairs synaptic vesicle recycling at nerve terminals, contributing to neuropathology in humans and mice (2008), J. Clin. Invest., 118, 3075-3086.
[Hirano 2009] Hirano, T.; Kishi, M.; Sugimoto, H.; Taguchi, R.; Obinata, H.; Ohshima, N.; Tatei, K.; Izumi, T. Thioesterase activity and subcellular localization of acylprotein thioesterase 1/lysophospholipase 1 (2009), Biochim. Biophys. Acta, 1791, 797-805.
[Tardy 2009] Tardy, C.; Sabourdy, F.; Garcia, V.; Jalanko, A.; Therville, N.; Levade, T.; Andrieu-Abadie, N. Palmitoyl protein thioesterase 1 modulates tumor necrosis factor alpha-induced apoptosis (2009), Biochim. Biophys. Acta, 1793, 1250-1258.
[Takano 2008] Takano, K.; Shimono, M.; Shiota, N.; Kato, A.; Tomioka, S.; Oka, A.; Ohno, K.; Sathou, H. Infantile neuronal ceroid lipofuscinosis: The first reported case in Japan diagnosed by palmitoyl-protein thioesterase enzyme activity deficiency (2008), Brain Dev., 30, 370-373.
[Macauley 2009] Macauley, S.L.; Wozniak, D.F.; Kielar, C.; Tan, Y.; Cooper, J.D.; Sands, M.S. Cerebellar pathology and motor deficits in the palmitoyl protein thioesterase 1-deficient mouse (2009), Exp. Neurol., 217, 124-135.
[Lu 2010] Lu, J.Y.; Hu, J.; Hofmann, S.L. Human recombinant palmitoyl-protein thioesterase-1 (PPT1) for preclinical evaluation of enzyme replacement therapy for infantile neuronal ceroid lipofuscinosis (2010), Mol. Genet. Metab., 99, 374-378.
[Saja 2010] Saja, S.; Buff, H.; Smith, A.C.; Williams, T.S.; Korey, C.A. Identifying cellular pathways modulated by Drosophila palmitoyl-protein thioesterase 1 function (2010), Neurobiol. Dis., 40, 135-145.
[Sanders 2010] Sanders, D.N.; Farias, F.H.; Johnson, G.S.; Chiang, V.; Cook, J.R.; OBrien, D.P.; Hofmann, S.L.; Lu, J.Y.; Katz, M.L. A mutation in canine PPT1 causes early onset neuronal ceroid lipofuscinosis in a Dachshund (2010), Mol. Genet. Metab., 100, 349-356.
[Chu-LaGraff 2010] Chu-LaGraff, Q.; Blanchette, C.; OHern, P.; Denefrio, C. The Batten disease Palmitoyl Protein Thioesterase 1 gene regulates neural specification and axon connectivity during Drosophila embryonic development (2010), PLoS ONE, 5, e14402.
[Hu 2012] Hu, J.; Lu, J.Y.; Wong, A.M.; Hynan, L.S.; Birnbaum, S.G.; Yilmaz, D.S.; Streit, B.M.; Lenartowicz, E.M.; Thompson, T.C.; Cooper, J.D.; Hofmann, S.L. Intravenous high-dose enzyme replacement therapy with recombinant palmitoyl-protein thioesterase reduces visceral lysosomal storage and modestly prolongs survival in a preclinical mouse model of infantile neuronal ceroid lipofuscinosis (2012), Mol. Genet. Metab., 107, 213-221.
[Liu 2014] Liu, Y.; Zhao, W.; Gu, G.; Lu, L.; Feng, J.; Guo, Q.; Ding, Z. Palmitoyl-protein thioesterase 1 (PPT1): an obesity-induced rat testicular marker of reduced fertility (2014), Mol. Reprod. Dev., 81, 55-65.
[Spinelli 2018] Spinelli, M.; Fusco, S.; Grassi, C. Nutrient-dependent changes of protein palmitoylation Impact on nuclear enzymes and regulation of gene expression (2018), Int. J. Mol. Sci., 19, E3820 .
[Scifo 2015] Scifo, E.; Szwajda, A.; Soliymani, R.; Pezzini, F.; Bianchi, M.; Dapkunas, A.; Debski, J.; Uusi-Rauva, K.; Dadlez, M.; Gingras, A.C.; Tyynelae, J.; Simonati, A.; Jalanko, A.; Baumann, M.H.; Lalowski, M. Proteomic analysis of the palmitoyl protein thioesterase 1 interactome in SH-SY5Y human neuroblastoma cells (2015), J. Proteomics, 123, 42-53 .
[Shyng 2017] Shyng, C.; Macauley, S.L.; Dearborn, J.T.; Sands, M.S. Widespread expression of a membrane-tethered version of the soluble lysosomal enzyme palmitoyl protein thioesterase-1 (2017), JIMD Rep., 36, 85-92 .
[Meyer 2017] Meyer, M.; Kovacs, A.D.; Pearce, D.A. Decreased sensitivity of palmitoyl protein thioesterase 1-deficient neurons to chemical anoxia (2017), Metab. Brain Dis., 32, 275-279 .
[Dearborn 2016] Dearborn, J.T.; Ramachandran, S.; Shyng, C.; Lu, J.Y.; Thornton, J.; Hofmann, S.L.; Sands, M.S. Histochemical localization of palmitoyl protein thioesterase-1 activity (2016), Mol. Genet. Metab., 117, 210-216 .
[Segal-Salto 2016] Segal-Salto, M.; Sapir, T.; Reiner, O. Reversible cysteine acylation regulates the activity of human Palmitoyl-Protein Thioesterase 1 (PPT1) (2016), PLoS ONE, 11, e0146466 .